Relations of Homo sapiens GDAP1L1 in Comparative Toxicogenomics Database, through Pathway Commons
Pathway Commons computed the links between genes from records about chemicals. Many just mean that two genes share a chemical or a treatment in the cited papers.

GDAP1L1 has its expression controlled by NOG [PMID 27188386].
GDAP1L1 is affected by CGP 52608 [PMID 28238834]; N(alpha)-methyl-L-tryptophan [PMID 31054353]; Resveratrol [PMID 23557933]; Vitamin E [PMID 19244175]; belinostat [PMID 27188386]; benzo[a]pyrene [PMID 27901495]; dorsomorphin [PMID 27188386]; entinostat [PMID 26272509, 27188386]; ethylparaben [PMID 37690743]; fonofos [PMID 22847954]; isotretinoin [PMID 20436886]; mercury dibromide [PMID 27188386]; parathion [PMID 22847954]; phenylmercury acetate [PMID 26272509, 27188386]; sodium arsenite [PMID 28589171]; terbufos [PMID 22847954]; valproic acid [PMID 24935251, 25979313, 28001369].
GDAP1L1 is in a complex with RORA.